Complex: ITGA2B-ITGB3-F11R complex
Species: Homo sapiens
Database: CORUM
Synonyms: integrin complex
Functions: cell adhesion
Purification: affinity chromatography technology
Reference: PMID 11171323

Subunits (3):
- ITGB3 (integrin subunit beta 3): Integrin beta-3
- F11R (F11 receptor): Junctional adhesion molecule A
- ITGA2B (integrin subunit alpha 2b): Integrin alpha-IIb
